chitin deacetylation (MetaCyc pathway; reactions matched in BKMS-react)

1. chitin + H2O = chitosan + acetate
   enzyme: peptidoglycan-N-acetylglucosamine deacetylase (EC 3.5.1.104); chitin deacetylase (EC 3.5.1.41) [Saccharomyces cerevisiae S288C CDA1, CDA2]
   note: Acetylation is non specific.; natural substrates
   ids: KEGG R02333,R06241; MetaCyc CHITIN-DEACETYLASE-RXN; SABIO-RK 2283; BRENDA BR16071
2. acetyl-CoA + glyoxylate + H2O = (S)-malate + CoA
   enzyme: malate synthase (EC 2.3.3.9) [Homo sapiens CLYBL; Mus musculus Clybl; Saccharomyces cerevisiae S288C MLS1, DAL7; Escherichia coli K-12 aceB, glcB; Arabidopsis thaliana MLS]; isocitrate lyase (EC 4.1.3.1) [Saccharomyces cerevisiae S288C ICL1; Escherichia coli K-12 aceA; Arabidopsis thaliana ICL]
   note: natural substrates
   ids: KEGG R00472; MetaCyc MALSYN-RXN; SABIO-RK 152; BRENDA BR47548,BS381320
3. ATP + acetate + CoA = AMP + diphosphate + acetyl-CoA
   enzyme: acetate-CoA ligase (EC 6.2.1.1) [Homo sapiens ACSS1, ACSS2, ACSS3, DIP2A; Mus musculus Acss1, Acss2, Acss3, Dip2a; Saccharomyces cerevisiae S288C ACS1, ACS2; Escherichia coli K-12 acs; Arabidopsis thaliana ACS, AAE7; Bacillus subtilis subsp. subtilis str. 168 acsA]; propionate-CoA ligase (EC 6.2.1.17) [Homo sapiens ACSS1, ACSS2, ACSM3, ACSS3; Mus musculus Acss1, Acss2, Acsm3, Acss3; Escherichia coli K-12 prpE]; 3-hydroxypropionyl-CoA synthase (EC 6.2.1.36)
   note: two-step reaction (see R00316+R00236); natural substrates
   ids: KEGG R00235; MetaCyc ACETATE--COA-LIGASE-RXN; SABIO-RK 179; BRENDA BR60
4. (S)-malate + NAD+ = pyruvate + CO2 + NADH + H+
   enzyme: malate dehydrogenase (oxaloacetate-decarboxylating) (EC 1.1.1.38) [Homo sapiens ME2; Mus musculus Me2; Saccharomyces cerevisiae S288C MAE1; Escherichia coli K-12 maeA; Bacillus subtilis subsp. subtilis str. 168 mleA, maeA, malS]; malate dehydrogenase (decarboxylating) (EC 1.1.1.39) [Arabidopsis thaliana NAD-ME1, NAD-ME2]; malate dehydrogenase (oxaloacetate-decarboxylating) (NADP+) (EC 1.1.1.40) [Homo sapiens ME3, ME1; Mus musculus Me3, Me1; Escherichia coli K-12 maeB; Arabidopsis thaliana NADP-ME1, NADP-ME2, NADP-ME3, NADP-ME4; Bacillus subtilis subsp. subtilis str. 168 ytsJ]; 3-isopropylmalate dehydrogenase (EC 1.1.1.85) [Saccharomyces cerevisiae S288C LEU2; Escherichia coli K-12 leuB; Arabidopsis thaliana IMDH1, IMDH2, IMDH3; Bacillus subtilis subsp. subtilis str. 168 leuB]; meso-tartrate dehydrogenase (EC 1.3.1.7)
   note: natural substrates
   ids: KEGG R00214; MetaCyc 1.1.1.39-RXN,RXN-19748; SABIO-RK 141; BRENDA BR29301,BS188113
Gene names in square brackets are Swiss-Prot proteins with that EC number.